CaM pathway

Organism: Homo sapiens
Source: Reactome R-HSA-111997

Calmodulin (CaM) is a small acidic protein that contains four EF-hand motifs, each of which can bind a calcium ion, therefore it can bind up to four calcium ions. The protein has two approximately symmetrical domains, separated by a flexible hinge region. Calmodulin is the prototypical example of the EF-hand family of Ca2+-sensing proteins. Changes in intracellular Ca2+ concentration regulate calmodulin in three distinct ways. First, by directing its subcellular distribution. Second, by promoting association with different target proteins. Third, by directing a variety of conformational states in calmodulin that result in target-specific activation. Calmodulin binds and activates several effector protein (e.g. the CaM-dependent adenylyl cyclases, phosphodiesterases, protein kinases and the protein phosphatase calcineurin).
PMID: 10884684

Parent pathway: Ca-dependent events; DAG and IP3 signaling
Sub-pathways:
- Calmodulin induced events

Steps:

Reaction 1: Calcium binds calmodulin
Inputs: 4 Ca2+ + CALM1
Outputs: CALM1:4xCa2+
Compartment: cytosol
Upon increase in calcium concentration, calmodulin (CaM) is activated by binding to four calcium ions (Crouch and Klee 1980).
Where:
  CALM1:4xCa2+ = complex of 4 Ca2+, CALM1
PMID: 7407067
Follows, from another pathway: Transport of Ca++ from platelet dense tubular system to cytoplasm (in Elevation of cytosolic Ca2+ levels); Calcium influx via CRAC (in Elevation of cytosolic Ca2+ levels); IP3R:I(1,4,5)P3 tetramer transports Ca2+ from ER lumen to cytosol (in FCGR3A-mediated IL10 synthesis); Calcium Influx via TRPC1 (in Antigen activates B Cell Receptor (BCR) leading to generation of second messengers); PIEZO1 trimer passively transports cations across the plasma membrane according to their electrochemical gradients (in High laminar flow shear stress activates signaling by PIEZO1 and PECAM1:CDH5:KDR in endothelial cells); TRPV4 tetramer:CALM1:Ca2+ transports calcium ions (Ca2+) from the extracellular region to the cytosol (in High laminar flow shear stress activates signaling by PIEZO1 and PECAM1:CDH5:KDR in endothelial cells)
Leads on, in another pathway, to: Activation of Calcineurin (in FCERI mediated Ca+2 mobilization); Calmodulin binds CAMK4 (in CREB1 phosphorylation through the activation of CaMKII/CaMKK/CaMKIV cascasde); TRPV4 tetramer binds CALM1:Ca2+ (calmodulin:Ca2+) (in High laminar flow shear stress activates signaling by PIEZO1 and PECAM1:CDH5:KDR in endothelial cells); Calcineurin binds NFATC1,2,3 (in Calcineurin activates NFAT); Activated calmodulin binds ADCY1,ADCY8 (in CREB1 phosphorylation through the activation of Adenylate Cyclase); MYLK (MLCK) Active Calmodulin Binding (in Smooth Muscle Contraction); eNOS:Caveolin-1 complex binds to CaM (in eNOS activation); Calmodulin activates Cam-PDE 1 (in Cam-PDE 1 activation); CaMKII binds activated calmodulin (in Long-term potentiation); GRK2 binds CALM1:4Ca2+ (in Calmodulin induced events); Activation of RasGRF (in Ras activation upon Ca2+ influx through NMDA receptor); Inactive catalytic PP2B is activated by the binding of calmodulin (in DARPP-32 events)

Members (sub-pathways included) (35): ADCY1, ADCY2, ADCY3, ADCY4, ADCY5, ADCY6, ADCY7, ADCY8, ADCY9, CALM1, CAMK2A, CAMK2B, CAMK2D, CAMK2G, CAMK4, CAMKK1, CAMKK2, CREB1, GRK2, KPNA2, NBEA, PDE1A, PDE1B, PDE1C, PRKACA, PRKACB, PRKACG, PRKAR1A, PRKAR1B, PRKAR2A, PRKAR2B, PRKCA, PRKCD, PRKCG, PRKX